Text mining of the figure suggests these Homo sapiens genes: AGA, CASK, TAC1, DCP2, RHEB, C2, AKT1, RICTOR, AIR, EEF2K, DST, MYC

Caption: Insulin signalling pathway and its interconnections with the TOR pathway. The insulin pathway appears on the left-hand side towards the centre of the image, while the TOR pathway appears on the right-hand side. There are many connections facilitating cross-talk between the two pathways. Black arrows represent activating connections, while red-T-lines represent inhibitions. Green rectangular boxes represent proteins, while trapezoid boxes represent processes or pathways. We use the Flybase gene symbols as names but also include other commonly used names, in cases where these are appear more frequently in the literature. Protein-complexes are represented by boxes whose name always begins with “c_”. Transcription factors are shown by octagons, but only some examples are shown. The FM-longevity (FOXO-mediated longevity) phenotype is represented by a hexagon.
Paper: Using Answer Set Programming to Integrate RNA Expression with Signalling Pathway Information to Infer How Mutations Affect Ageing. Irene Papatheodorou, et al. PLoS One. 2012;7(12):e50881. PMC3519537, F1
Pathway figure: Using Answer Set Programming to Integrate RNA Expression with Signalling Pathway Information to Infer How Mutations Affect Ageing
